Lard Works in Mysterious Ways: Ceramides in Nutrition-Linked Chronic Disease
The Lard Works in Mysterious Ways: Ceramides in Nutrition-Linked Chronic Disease. Rebekah J. Nicholson, et al. Annu Rev Nutr. ;42:115-144. PMC9399075, F1

Intracellular and intestinal ceramide metabolism. (a) Sphingolipids are metabolized in various subcellular compartments. Ceramides are produced via a de novo biosynthetic pathway in the endoplasmic reticulum (ER) and are transported to the Golgi apparatus for synthesis of complex sphingolipids. Ceramide can be regenerated from SM hydrolysis in the mitochondria, lysosome, plasma membrane, and circulating lipoproteins. Deacylation of ceramides generates sphingosine, which can be phosphorylated to form S1P. (b) Dietary SM and ceramide are digested in the small intestine by alk-SMase and nCDase, respectively, to form sphingosine, which is absorbed by enterocytes. In the large intestine, dietary and de novo sphingolipids are metabolized by gut microbiota to generate unique odd-chain and deoxysphingolipid species. Abbreviations: 3-KDS, 3-ketosphinganine; aCDase, acid ceramidase; ADIPOR, adiponectin receptors; alkCDase, alkaline ceramidase; alk-SMase, alkaline sphingomyelinase; C1P, ceramide-1-phosphate; cer, ceramide; CERK, ceramide kinase; CERS, (dihydro)ceramide synthase; CERT, ceramide transport protein; dCer, dihydroceramide; DES, dihydroceramide desaturase; dSph, dihydrosphingosine; FA, fatty acid; hCer, hexosylceramide; KDSR, 3-ketodihydrosphingosine reductase; lSMase, lysosomal ceramidase; MA-SMase, mitochondria-associated sphingomyelinase; nCDase, neutral ceramidase; nSMase, neutral sphingomyelinase; S1P, sphingosine-1-phosphate; SL, sphingolipid; SM, sphingomyelin; SMS, sphingomyelin synthase; sph, sphingosine; SPHK1, sphingosine kinase 1; SPHK2, sphingosine kinase 2; SPP, sphingosine-1-phosphate phosphatase; SPT, serine palmitoyltransferase; sSMase, secretory sphingomyelinase; UGCG, glucosylceramide synthase.

Automatic matches of the figure's words to Homo sapiens gene names (unchecked): SPHK2, SPHK1, SMS, CERS6, CERS2, CERS3, CERS1, CERS4, CERS5, KDSR, UGCG, CERK
Automatic matches of the figure's words to Mus musculus gene names (unchecked): Sphk2, Sphk1, Sms, Cers6, Cers2, Cers3, Cers1, Cers4, Cers5, Spt, Kdsr, Ugcg, Cerk, fa
